BMI1 (Homo sapiens): relations recorded in Comparative Toxicogenomics Database
Pathway Commons computed the links between genes from records about chemicals. Many just mean that two genes share a chemical or a treatment in the cited papers.

BMI1 catalyses a step that precedes the step catalysed by GSTA1 [PMID 8886613, 9084911, 15946636, 21445297]; GSTA2 [PMID 9084911, 9877184, 15946636, 21445297]; GSTA4 [PMID 14727915, 21445297]; GSTM1 [PMID 6095330, 7826396, 8886613, 9084911, 9545290, 10973735 and 1 more]; GSTM2 [PMID 8924604, 10858281, 21445297]; GSTM3 [PMID 9545290, 21445297]; GSTP1 [PMID 7826396, 8886613, 9877184, 21445297]; GSTT1 [PMID 14727918, 21445297]; GSTZ1 [PMID 1846734, 21445297]; IL1B [PMID 21445297]; MPO [PMID 21445297].
BMI1 changes the state of ABCC1 [PMID 15579473, 21445297]; AKR1B1 [PMID 11306073, 21445297]; ALB [PMID 21445297, 23791970]; AS3MT [PMID 21445297, 22955273, 25349987]; ATF4 [PMID 21445297, 24515801]; ATP5PF [PMID 15949477, 21445297]; BCL2 [PMID 17136320, 21445297]; BID [PMID 16219905, 19464277, 21445297, 23660334]; CASP3 [PMID 12140745, 18594523, 19464277, 21311599, 21445297, 23660334 and 2 more]; CASP7 [PMID 21445297, 24515801]; CASP8 [PMID 21445297, 24515801]; CCL2 [PMID 10919993, 21445297]; CCL5 [PMID 10919993, 21445297]; CHEK2 [PMID 21445297]; CXCL8 [PMID 10919993, 20457211, 21445297]; CYP3A4 [PMID 18206979, 21445297]; GAPDH [PMID 21445297, 21827172]; GSTA1 [PMID 12147362, 21445297]; GSTA3 [PMID 15454730, 15595823, 21445297]; GSTM1 [PMID 21445297, 22085405]; GSTZ1 [PMID 9396740, 11327815, 12852784, 15173170, 21445297]; H2AX [PMID 21445297]; HRAS [PMID 9345283, 21445297]; IFNG [PMID 17079650, 18214930, 21445297]; IL10 [PMID 18214930, 21445297].
BMI1 changes the state of IL13 [PMID 17079650, 18214930, 21445297]; IL2 [PMID 21445297, 22429591]; IL4 [PMID 18214930, 21445297]; IL6 [PMID 17079650, 21445297]; MMP2 [PMID 11929863, 15147517, 17561096, 21445297]; MMP9 [PMID 15147517, 17015178, 21445297]; NFKB1 [PMID 17640567, 21445297]; PARP1 [PMID 14660655, 16112521, 21445297, 24036456, 24100277, 24515801 and 1 more]; PRNP [PMID 19697239, 21445297]; PTK2 [PMID 12140745, 14660655, 16124896, 17640567, 17888894, 18594523 and 8 more]; RELA [PMID 17640567, 21445297]; SIRT1 [PMID 21445297]; SOD1 [PMID 21445297, 31162603]; TNF [PMID 17079650, 21445297]; TP53 [PMID 12807757, 17136320, 21445297, 22886373]; TUBA1B [PMID 35288261].
BMI1 controls consumption of Lasiocarpine [PMID 21445297]; aflatoxin B1 [PMID 21445297]; chelidonine [PMID 21445297]; ethanol [PMID 21445297].
BMI1 controls expression of CCND1 [PMID 35288261]; CDKN1A [PMID 35288261]; FOXJ1 [PMID 35288261]; IL33 [PMID 35288261]; KRT18 [PMID 35288261]; PCNA [PMID 35288261]; SCGB1A1 [PMID 35288261]; SOX2 [PMID 35288261]; TJP1 [PMID 35288261]; TP53 [PMID 35288261]; TP63.
BMI1 controls production of glutathione [PMID 21445297]; reactive oxygen species [PMID 21445297].
BMI1 has its expression controlled by DNMT1 [PMID 32268151]; EPAS1 [PMID 22662215]; EZH2 [PMID 25526925]; HOTAIR [PMID 25447409]; INS [PMID 28628672]; MIR148A [PMID 32268151]; MIR155 [PMID 29240254]; QKI [PMID 29240254]; RELA [PMID 29240254]; SNAI1 [PMID 23219715].
BMI1 is affected by 17beta-estradiol [PMID 24424067]; 3-isobutyl-1-methyl-7H-xanthine [PMID 28628672]; 4,4'-sulfonyldiphenol [PMID 28628672]; 5-aza-2'-deoxycytidine [PMID 17185465]; Arsenic [PMID 25304211]; FR900359 [PMID 37730182]; Gold [PMID 25523186]; N(alpha)-methyl-L-tryptophan [PMID 31054353]; N-benzyloxycarbonyl-L-leucyl-L-leucyl-L-leucinal [PMID 33157086]; Nicotine [PMID 23219715]; Rosiglitazone [PMID 19955217]; S-(1,2-dichlorovinyl)-L-cysteine [PMID 35811015]; Zinc deficiency [PMID 22171008]; all-trans-retinoic acid [PMID 21934132, 23724009]; betulinic acid [PMID 33157086]; bisphenol A [PMID 28628672, 32145629, 37610061]; butan-1-ol [PMID 29432896]; casticin [PMID 32268151]; cisplatin [PMID 21342274, 27392435, 30871063]; cobalt dichloride [PMID 19320972]; dexamethasone [PMID 28628672]; diallyl trisulfide [PMID 27129776]; ethanol [PMID 29432896]; ibrutinib [PMID 26254443]; indometacin [PMID 28628672].
BMI1 is affected by malathion [PMID 32069766]; melatonin [PMID 33157086]; nickel sulfate [PMID 22714537]; paracetamol [PMID 21420995, 22230336]; phenobarbital [PMID 19159669, 23091169]; rotenone [PMID 33157086]; silicon dioxide [PMID 23806026, 35288261]; sodium arsenite [PMID 19072884, 20056578, 22662215, 28589171, 29240254, 35364107]; sunitinib [PMID 31533062]; temozolomide [PMID 31758290]; trichostatin A [PMID 17185465, 28542535]; valproic acid [PMID 23179753, 29154799].
BMI1 is in a complex with EPAS1.